EPB41L5 (erythrocyte membrane protein band 4.1 like 5)
Signalling relations curated in SPIKE. Organism: Homo sapiens.

Interacts with: GORASP2 (IP) [PMID 16713569]; PRKAB1 (Y2H) [PMID 17145710, 17353931]; ATG12 (Y2H) [PMID 17145710, 17353931]